Cer(d18:0/26:0) (cpd33133) in ModelSEED biochemistry

formula C44H89NO3, charge 0, mass 680.192; SMILES CCCCCCCCCCCCCCCCCCCCCCCCCC(=O)N[C@@H](CO)[C@H](O)CCCCCCCCCCCCCCC; InChIKey NWERZHCPHDHUMO-WZYYJWNZSA-N

Synonyms: N-(hexacosanoyl)-sphinganine; N-hexacosanoylsphinganine; C26 dihydrosphingosine; C26DH Cer; N-[(2S,3R)-1,3-bis(oxidanyl)octadecan-2-yl]hexacosanamide; N-[(2S,3R)-1,3-dihydroxyoctadecan-2-yl]hexacosanamide; ceramide A (C26); ceramide-1 (C26)

MetaCyc CPD-16353; ChEBI 52962

Formed in:
- Sphinganine + cerotoyl-CoA <=> CoA + H+ + Cer(d18:0/26:0) (rxn50177)
Consumed in:
- O2 + 2 H+ + Cer(d18:0/26:0) + 2 Fe(II)-[cytochrome b5] <=> H2O + N-hexacosanoyl-4-hydroxysphinganine + 2 Fe(III)-[cytochrome b5] (rxn50214)
- NADPH + O2 + H+ + Cer(d18:0/26:0) => H2O + NADP + N-(2-hydroxyhexacosanoyl)-sphinganine (rxn50215)
- L-1-phosphatidyl-inositols + Cer(d18:0/26:0) <=> IPC-1 (C26) + a 1,2-diacyl-sn-glycerol (rxn50228)